Organism: Homo sapiens
Assembly: Heterdimer

Components:
- Histone H3 (CHEBI:234587)
- Histone H4 (CHEBI:234588)
- IPO4 (Importin-4, UniProt Q8TEX9), 1 copy
- ASF1A (Histone chaperone ASF1A, UniProt Q9Y294), 1 copy

PDB structures: 8Z50, 2IO5, 2IIJ
Evidence: biological system reconstruction evidence based on inference from background scientific knowledge used in manual assertion (ECO:0005547)
References: PMID 30177573, PMID 22407294, PMID 22615379, PMID 36103578, PMID 21454524, PMID 29408485

Complex: Cytosolic ASF1A-IPO4 histone H3-H4 chaperone-importin complex
Complex Portal accession: CPX-26612
Also called: ASF1A-IMP4B complex; ASF1A-RANBP4 complex

ASF1A, a histone chaperone, forms a cytosolic complex with Importin-4 (IPO4) and newly synthesized histones H3 and H4, facilitating their transport into the nucleus for chromatin assembly. Complex specifically recognizes histone H3 monomethylated at lysine 9 (H3K9me1) and histone H4 diacetylated at lysines 5 and 12 (H4K5ac, H4K12ac), modifications characteristic of newly made histones. These post-translational marks are acquired in a stepwise fashion during histone maturation, beginning shortly after synthesis, and help guide the histones through their processing and transport stages. ASF1A not only shields the H3-H4 dimer to prevent premature tetramer formation but also facilitates its binding to IPO4, ensuring proper nuclear import. This sequential, modification-dependent process ensures that only properly processed histones are delivered into the nucleus for incorporation into chromatin.

Properties: ASF1A modulates the binding of histone H3-H4 to IPO4. IPO4 recognizes the nuclear localization sequence located at the N-terminal tail of H3 in the IPO4-H3-H4-ASF1A complex. IPO4’s C-terminal binds histone H3, while H3’s Lys-14 contributes to interaction with IPO4. ASF1A binds to the tetramer interface between H3-H4 dimers and is subsequently transported by IPO4 to other histone chaperones in the nucleus.

Gene Ontology: protein import into nucleus (GO:0006606); H3-H4 histone complex chaperone activity (GO:0000510)